Pathway: putrescine biosynthesis via agmatine pathway
Organism: Escherichia coli (strain UTI89 / UPEC)

Class: Amine and polyamine biosynthesis

Sub-pathway: putrescine from agmatine
Step 1 of 1: Agmatinase, gene speB (UTI89_C3325), UniProt Q1R791, EC 3.5.3.11
  agmatine + H2O = urea + putrescine [RHEA:13929]
  Cofactors: Mn(2+)
  Evidence for the pathway: by sequence model
